DosR regulon
Mycobacterium avium 104, RegPrecise 3

Biological process: Dormancy
Effector: Oxygen; Carbon monoxide; Nitric oxide
Regulator family: LuxR
Regulator locus tag: MAV_4109
Regulog: DosR - Actinomycetales
Regulator type: Transcription factor
Regulation mode: activator
Size: 12 genes in 8 operons
Method: comparative genomics reconstruction; positions are relative to the first gene's start codon

Regulated operons:
- MAV_4110. Site: CAACGACTTTGGTCCCGA at -138 (score 4). Genes: MAV_4110: hypothetical protein.
- usp. Sites: ATCGGCCGAAAGTCCCTC at -105 (score 3.8); TAGAGCCGTCGGGCCCTC at -83 (score 4.2). Genes: usp (MAV_4111): universal stress protein.
- desA. Site: AAGGGACTTTCGGCCCTA at -110 (score 5). Genes: desA (MAV_1793): fatty acid desaturase.
- Rv3134c-MAV_4008. Sites: TAGGGTCTTATGGCACCT at -122 (score 4); TGGGGACCAACGCCTCTG at -101 (score 3.9). Genes: Rv3134c (MAV_4010): universal stress protein; MAV_4008: hypothetical protein.
- dosR-dosS. Sites: GGCGGCCGAAGGTCCTCT at -115 (score 3.6); TCGGGACCAAAGTCGTTG at -93 (score 4). Genes: dosR (MAV_4109): two component transcriptional regulator, DosR; dosS (MAV_4108): two-component sensor histidine kinase, DosS.
- MAV_2507-dosS. Sites: GAAGGTCTGTCGTCCTTG at -91 (score 3.9); TGGGGACGAAAGTCTCCT at -69 (score 4.3). Genes: MAV_2507: universal stress protein; dosS (MAV_2508): two-component sensor histidine kinase, DosS.
- MAV_2505-usp. Site: ACGGGACCTAGGACCCTA at -81 (score 4.7). Genes: MAV_2505: nitroreductase; usp (MAV_2506): universal stress protein.
- Rv3131. Sites: TACGGCACAAAGTCCCTC at -102 (score 3.9); CAGGGGACGTCGTCCCCT at -80 (score 3.4). Genes: Rv3131 (MAV_2502): nitroreductase.
